Ortholog: C-C motif chemokine 5
KEGG ortholog K12499
Symbol: CCL5

Pathways
Cytokine-cytokine receptor interaction (map04060)
Viral protein interaction with cytokine and cytokine receptor (map04061)
Chemokine signaling pathway (map04062)
Toll-like receptor signaling pathway (map04620)
NOD-like receptor signaling pathway (map04621)
Cytosolic DNA-sensing pathway (map04623)
TNF signaling pathway (map04668)
Prion disease (map05020)
Epithelial cell signaling in Helicobacter pylori infection (map05120)
Shigellosis (map05131)
Chagas disease (map05142)
Human cytomegalovirus infection (map05163)
Influenza A (map05164)
Herpes simplex virus 1 infection (map05168)
Rheumatoid arthritis (map05323)
Lipid and atherosclerosis (map05417)

Diseases
HIV infection (H01563)

Functional classification
KEGG Orthology (KO) > Brite Hierarchies > Protein families: signaling and cellular processes > Cytokines and neuropeptides
KEGG Orthology (KO) > Brite Hierarchies > Protein families: signaling and cellular processes > Glycosaminoglycan binding proteins
Cytokines and neuropeptides > Cytokines > Chemokines
Glycosaminoglycan binding proteins > Heparan sulfate / Heparin > Chemokines

Genes in model organisms
Homo sapiens (human): CCL5
Mus musculus (house mouse): Ccl5
Rattus norvegicus (rat): Ccl5
Danio rerio (zebrafish): ccl39.6

References
Schall TJ et al. A human T cell-specific molecule is a member of a new gene family. J Immunol 141:1018-25 (1988) PMID:2456327
